# C8x-C8y:*-C5a:C8y+C8y-C8y+C8y
KEGG reaction class RC00801 (atom-type changes at the reaction centre, the different atoms and the matched atoms)

## Substrate-product pairs
Phloretin / Phloroglucinol
Phloroglucinol / 2-Acetylphloroglucinol
Phloroglucinol / 3-Hydroxyphloretin
2-Acetylphloroglucinol / 2,4-Diacetylphloroglucinol

## Reactions
Phloretin + H2O <=> Phloretate + Phloroglucinol (R02901)
2 2-Acetylphloroglucinol <=> 2,4-Diacetylphloroglucinol + Phloroglucinol (R12087)
2,4-Diacetylphloroglucinol + H2O <=> 2-Acetylphloroglucinol + Acetate (R12392)
3-Hydroxyphloretin + H2O <=> 3,4-Dihydroxyphenylpropanoate + Phloroglucinol (R13082)

## Pathways
Degradation of flavonoids (rn00946)
Metabolic pathways (rn01100)

## Orthologs
2-acetylphloroglucinol acetyltransferase [EC:2.3.1.272] (K22838)
2-acetylphloroglucinol acetyltransferase [EC:2.3.1.272] (K22839)
2-acetylphloroglucinol acetyltransferase [EC:2.3.1.272] (K22840)
phloretin hydrolase [EC:3.7.1.4] (K22906)
2,4-diacetylphloroglucinol hydrolase [EC:3.7.1.24] (K23519)
